2,4-decadienal
Rattus norvegicus, Comparative Toxicogenomics Database, MeSH C057349

Interactions in context:
- ADH1 protein affects the reduction of 2,4-decadienal (PMID 12604195)
- AKR1A1 protein affects the reduction of 2,4-decadienal (PMID 12604195)
- [AKR1B8 protein co-treated with NADP] affects the reduction of 2,4-decadienal (PMID 18845131)
- ALDH1A1 protein affects the oxidation of 2,4-decadienal (PMID 12604195)
- ALDH1A2 protein results in increased oxidation of 2,4-decadienal (PMID 23220587)
- ALDH2 protein affects the oxidation of 2,4-decadienal (PMID 12604195)
- ALDH3A2 protein affects the oxidation of 2,4-decadienal (PMID 12604195)
